# beta-Copaene
KEGG compound C20274

Properties
  Formula: C15H24
  Exact mass: 204.1878
  Mol weight: 204.35

Reactions
  trans,trans-Farnesyl diphosphate <=> beta-Copaene + Diphosphate (R10006, EC 4.2.3.127)

Classification
  Lipids > PR  Prenol lipids > PR01 Isoprenoids > PR0103 C15 isoprenoids (sesquiterpenes) > PR010383 Copaane sesquiterpenoids

Cross-references
  PubChem: 163312014
